Arabidopsis thaliana: enzymatic reactions outside pathways, no EC number (part 2 of 2)

Source: AraCyc

Reactions (part 2 of 2):
- glycyrrhetaldehyde + NADPH + oxygen => glycyrrhetinate + NADP+ + H2O (RXN-13494)
   enzyme: glycyrrhetaldehyde 30-monooxygenase, encoded by AT3G14660.1, AT3G14680.1, AT3G14640.2, AT3G14690.2, AT3G14620.1; evidence: computational
- a 3'-hydroxy flavanone + NADPH + oxygen + H+ => a 3',5'-dihydroxy isoflavanone + NADP+ + H2O (EC 1.14.13.88; RXN-8671)
   enzyme: 3' hydroxy flavanone 5′-hydroxylase, encoded by AT4G12334.1; evidence: computational
- cholesterol + oxygen + 2 reduced  adrenodoxin + 2 H+ => (22R)-hydroxycholesterol + H2O + 2 oxidized adrenodoxin (EC 1.14.13.-; RXN-7875)
   enzyme: cholesterol hydroxylase, encoded by CYP90B1 (AT3G50660.1); evidence: experimental, PMID 16460510. Note: The dissociating constant of recombinant DWF4 for cholesterol is 0.20 μM [PMID 16460510].
   enzyme: steroid 22α-hydroxylase, encoded by CYP90B1 (AT3G50660.1); evidence: computational
   enzyme: cholesterol 22-β-hydroxylase, encoded by AT5G14400.2; evidence: computational
- H+ + L-glutamate + ATP + NADPH <=> ADP + L-glutamate-5-semialdehyde + NADP+ + phosphate (PROLINE-MULTI)
   enzyme: δ1-pyrroline-5-carboxylate synthetase, encoded by P5CS1 (AT2G39800.1); evidence: computational, experimental, PMID 10441499, 17971042
- S-adenosyl-L-methionine + sarcosine => H+ + S-adenosyl-L-homocysteine + dimethylglycine (EC 2.1.1.162; RXN-9679)
   enzyme: sarcosine N-methyltransferase, encoded by AT2G03480.1, AT1G78240.1, AT4G18030.1, AT1G13860.1, AT3G10200.2, AT5G04060.1; evidence: computational
- S-adenosyl-L-methionine + 2-methyl-6-all-trans-nonaprenyl-1,4-benzoquinol <=> plastoquinol-9 + S-adenosyl-L-homocysteine (RXNQT-4372)
   enzyme: 2-methyl-6-solanyl-1,4-benzoquinol methyltransferase, encoded by VTE3 + VTE3 (AT3G63410.1); located in chloroplast; evidence: experimental, PMID 14508009
- N-hydroxy-L-dihomomethionine + oxygen + a reduced [NADPH-hemoprotein reductase] => N,N-dihydroxy-L-dihomomethionine + H2O + an oxidized [NADPH-hemoprotein reductase] (RXN-13019)
   enzyme: CYP79F2, encoded by AT1G16400.1; located in endoplasmic reticulum; evidence: computational
- S-adenosyl-L-methionine + a 2-[(3S)-3-carboxy-3-(methylammonio)propyl]-L-histidine-[translation elongation factor 2] => a 2-[(3S)-3-carboxy-3-(dimethylammonio)propyl]-L-histidine-[translation elongation factor 2] + S-adenosyl-L-homocysteine + H+ (EC 2.1.1.98; RXN-11374)
   enzyme: diphthine synthase, encoded by AT4G31790.1; evidence: computational
- L-glutamate + 2 oxidized ferredoxin [iron-sulfur] cluster + H2O => ammonium + 2-oxoglutarate + 2 reduced ferredoxin [iron-sulfur] cluster + 2 H+ (RXN-12878)
   enzyme: glutamate synthase (ferredoxin), encoded by AT2G41220.1; evidence: computational
- presqualene diphosphate + NAD(P)H + H+ => squalene + NAD(P)+ + diphosphate (EC 2.5.1.21; RXN66-281)
   enzyme: squalene synthase, encoded by SQS1 (AT4G34640.1); evidence: computational, experimental, PMID 7892265. Note: Cell-free extracts of E.coli expressing recombinant At-SQS1 efficiently convert farnesyl diphosphate into squalene in the presence of NADPH and Mg2+. The same extract, in the absence of NADPH and the presence of Mn2+, formed dehydroxysqualene as a secondary product [PMID 7892265]. This enzyme has not been purified.
   enzyme: squalene synthase, encoded by SQS2 (AT4G34650.1); evidence: computational, experimental, PMID 9363754
- maltose + maltohexaose => maltoheptaose + D-glucopyranose (MALTODEG-RXN)
   enzyme: 4-alpha-glucanotransferase, encoded by AT2G40840.1; evidence: computational, experimental, PMID 16980562, 16640603
- ADP-D-ribose + H2O <=> AMP + α-D-ribose-1-phosphate + 2 H+ (RXN-10763)
   enzyme: ADP-ribose pyrophosphohydrolase, encoded by AT4G11980.1; evidence: experimental, PMID 18815383
   enzyme: ADP-ribose pyrophosphohydrolase, encoded by ThiC (AT2G29630.2); located in chloroplast, chloroplast stroma; evidence: experimental, PMID 18332905
   enzyme: AT2G29630.1, encoded by AT2G29630.1; evidence: computational
- H+ + (R)-lipoate + ATP => lipoyl-adenylate + diphosphate (EC 2.7.7.63; RXN-8654)
   enzyme: lipoate-ATP adenylate transferase, encoded by AT3G29010.1; evidence: computational
- H+ + (E)-6-(methylthio)hexanaldoxime + NADPH + oxygen + L-cysteine => S-6-methylthiohexylhydroximoyl-L-cysteine + NADP+ + 2 H2O (RXNQT-4315)
   enzyme: CYP83A1 6-methylthiohexanaldoxime monooxygenase, encoded by AT4G13770.1; evidence: experimental, PMID 12970475
- (E)-indol-3-ylacetaldoxime + 2 NADPH + oxygen + L-cysteine <=> S-(indolylmethylthiohydroximoyl)-L-cysteine + 2 NADP+ + 2 H2O (RXN-1441)
   enzyme: CYP83B1 monooxygenase, encoded by AT4G31500.1; evidence: experimental, PMID 12970475, 12049923. Note: The recombinant CYP83B1 purified from yeast has a Km of 3.1 uM for tryptophan-derived aldoxime. The Km for tyrosine-derived aldoxime is 65 uM, and 188 uM for phenylalanine-derived aldoxime [PMID 12970475].  The reaction is thought to involve a carbon-sulfur lyase to form the thiohydroximate from the intermediate alkylthiohydroximate [PMID 12049923].
- S-adenosyl-L-methionine + a 2-[(3S)-3-carboxy-3-(dimethylammonio)propyl]-L-histidine-[translation elongation factor 2] => a diphthine-[translation elongation factor 2] + S-adenosyl-L-homocysteine + H+ (EC 2.1.1.98; RXN-11373)
   enzyme: diphthine synthase, encoded by AT4G31790.1; evidence: computational
- H+ + pyruvate + thiamine diphosphate => 2-(α-hydroxyethyl)thiamine diphosphate + CO2 (RXN-12583)
   enzyme: alpha-ketoacid dehydrogenase, encoded by AT2G34590.1; evidence: computational
- quercetin + UDP-D-glucose <=> H+ + quercetin 3'-O-glucoside + UDP (RXN-10787)
   enzyme: quercetin 3'-O-glucosyltransferase, encoded by UGT88A1 (AT3G16520.3), UGT71C1 (AT2G29750.1), UGT71C2 (AT2G29740.1); evidence: experimental, PMID 15352060
- D-ribulose + ATP <=> H+ + D-ribulose 1-phosphate + ADP (EC 2.7.1.51; DARABKIN-RXN)
   enzyme: AT2G21370.1, encoded by AT2G21370.1; evidence: computational
- m7GTP + H2O <=> N7-methylguanosine 5'-phosphate + diphosphate + H+ (RXN0-7079)
   enzyme: AT5G42770.2, encoded by AT5G42770.2; evidence: computational
- 24-epicathasterone + 3'-phosphoadenylyl-sulfate <=> adenosine 3',5'-bisphosphate + a 24-epicathasterone sulfate (EC 2.8.2; RXN-10879)
   enzyme: 24-epicathasterone sulfotransferase, encoded by AT2G03760.1; Km adenosine 3',5'-bisphosphate 3 µM, 24-epicathasterone 6.9 µM; evidence: experimental, PMID 17039368. Note: The Vmax for this enzyme with 24-epicathasterone is 57 pkatal mg^-1 and the Vmax Km-1 is 8.3 pkatal mg^-1 μM^-1 [PMID 17039368].  The C22 hydroxyl group is a likely target for sulfation [PMID 17039368].
- H+ + (E)-9-(methylthio)nonanaldoxime + NADPH + oxygen + L-cysteine => S-9-methylthiononylhydroximoyl-L-cysteine + NADP+ + 2 H2O (RXNQT-4318)
   enzyme: CYP83A1 9-methylthiononanaldoxime monooxygenase, encoded by AT4G13770.1; evidence: author statement, PMID 12970475
- H+ + (E)-7-(methylthio)heptanaldoxime + NADPH + oxygen + L-cysteine => S-7-methylthioheptylhydroximoyl-L-cysteine + NADP+ + 2 H2O (RXNQT-4316)
   enzyme: CYP83A1 7-methylthioheptanaldoxime monooxygenase, encoded by AT4G13770.1; evidence: experimental, PMID 12970475
- a long-chain acyl-CoA + n malonyl-CoA <=> a very long chain fatty acyl-CoA + n CO2 + n coenzyme A (RXN-1026)
   enzyme: fatty acid elongation, encoded by AT2G26640.1; evidence: computational
   enzyme: fatty acid elongase, encoded by AT1G25450.1, AT1G04220.1, AT5G43760.1; evidence: experimental, PMID 15277688
   enzyme: fatty acid elongase, encoded by CER6 (AT1G68530.1); evidence: experimental, PMID 10330468
   enzyme: fatty acid elongase, encoded by KCS1 (AT1G01120.1); evidence: experimental, PMID 10074711
- (Z)-phenylacetaldehyde oxime + oxygen + L-cysteine + NADPH + 2 H+ => S-(phenylacetothiohydroximoyl)-L-cysteine + 2 H2O + NADP+ (RXN-4603)
   enzyme: CYP83A1 phenylacetaldoxime monooxygenase, encoded by AT4G13770.1; Km (Z)-phenylacetaldehyde oxime 556 µM; evidence: experimental, PMID 12970475
   enzyme: CYP83B1 phenylacetaldoxime monooxygenase, encoded by AT4G31500.1; Km (Z)-phenylacetaldehyde oxime 188 µM; evidence: experimental, PMID 12970475. Note: Both CYP83A1 and CYP83B1 metabolize phenylacetaldoxime. However phenylacetaldoxime is a better substrate for CYP83B1. The Km of CYP83A1 for phenylacetaldoxime is 3-fold higher than that of CYP83B1. The catalytic efficiency (Kcat/Km) of CYP83B1 is 6 times higher than that of CYP83A1.
- 2-methylbutanenitrile + a reduced [NADPH-hemoprotein reductase] + oxygen => 2-hydroxy-2-methylbutanenitrile + H2O + an oxidized [NADPH-hemoprotein reductase] (EC 1.14.13.-; RXN-9642)
   enzyme: AT5G25180, encoded by AT5G25180.1; evidence: computational
   enzyme: AT5G25120, encoded by AT5G25120.1; evidence: computational
   enzyme: AT5G57260, encoded by AT5G57260.1; evidence: computational
   enzyme: AT5G25130, encoded by AT5G25130.1; evidence: computational
- 30-hydroxy-11-oxo-β-amyrin + NADPH + oxygen + H+ => glycyrrhetaldehyde + NADP+ + 2 H2O (RXN-13493)
   enzyme: 30-hydroxy-11-oxo-β-amyrin dehydrogenase, encoded by AT3G14660.1, AT3G14690.2, AT3G14640.2, AT3G14620.1, AT3G14680.1; evidence: computational
- an O-acetyl-ADP-ribose + H2O => ADP-D-ribose + acetate (EC 3.1.1.106; RXN0-7013)
   enzyme: AT2G40600.1, encoded by AT2G40600.1; evidence: computational
- H+ + sinapoyl-CoA + NADPH <=> sinapaldehyde + NADP+ + coenzyme A (RXN-1124)
   enzyme: cinnamoyl-CoA reductase, encoded by CCR1 (AT1G15950.1), CCR2 (AT1G80820.1); evidence: computational
- chlorophyll a + oxygen <=> chlorophyll b + H2O (RXN1F-88)
   enzyme: chlorophyll a oxygenase, gene not recorded; evidence: computational
- 2 L-arginine + 2 NADPH + 2 H+ + 2 oxygen => 2 Nω-hydroxy-L-arginine + 2 NADP+ + 2 H2O (RXN-13564)
   enzyme: AT4G10620.1, encoded by AT4G10620.1; evidence: computational
   enzyme: AT3G57180.1, encoded by AT3G57180.1; evidence: computational
   enzyme: GTPase, encoded by AT3G47450.1; evidence: computational
- ribose-1-arsenate + dihydrolipoate + H+ => D-ribofuranose + arsenite + (R)-lipoate (RXN-7002; spontaneous)
   enzyme: arsenate reductase, encoded by AT5G03455.1; evidence: experimental, PMID 16567632
- 9'-cis-neurosporene + a reduced electron acceptor + oxygen => 7',9'-cis-lycopene + an oxidized electron acceptor + 2 H2O (RXN-11401)
   enzyme: 9'-cis-neurosporene desaturase, encoded by ZDS (AT3G04870.1); evidence: curator inference, PMID 15557094. Note: Although this activity has not been identified through direct experimentation using 9'-cis-neurosporene as a substrate, ZDS is capable of carrying out the symmetric desaturation reactions on both ends of the molecule, suggesting that it can act before CRTISO acts, as shown in the left half of the pathway diagram, or after CRTISO has performed one isomerization, as suggested in [PMID 15557094] and shown in this reaction.
- L-dihomomethionine + oxygen + a reduced [NADPH-hemoprotein reductase] => N-hydroxy-L-dihomomethionine + H2O + an oxidized [NADPH-hemoprotein reductase] + H+ (RXN-13017)
   enzyme: CYP79F2, encoded by AT1G16400.1; located in endoplasmic reticulum; evidence: computational
- oxalosuccinate + H+ <=> 2-oxoglutarate + CO2 (EC 4.1.1; RXN-8642)
   enzyme: isocitrate dehydrogenase (NADP+), encoded by AT1G54340.1, AT5G14590.1; evidence: computational
- 24-epicathasterone + 3'-phosphoadenylyl-sulfate <=> H+ + 24-epicathasterone-22-O-sulfate + adenosine 3',5'-bisphosphate (EC 2.8.2; RXN-10880)
   enzyme: 24-epicathasterone-22-O-sulfotransferase, encoded by AT2G03760.1; evidence: curator inference, PMID 17039368
- a uridine34 in tRNA + GTP + a 5,10-methylenetetrahydrofolate + glycine + H2O + an oxidized electron acceptor => a 5-carboxymethylaminomethyluridine34 in tRNA + GDP + phosphate + a 7,8-dihydrofolate + 2 H+ + a reduced electron acceptor (RXN0-7068)
   enzyme: AT2G13440.1, encoded by AT2G13440.1; evidence: computational
   enzyme: AT1G78010.1, encoded by AT1G78010.1; evidence: computational
- 2 Nω-hydroxy-L-arginine + NADPH + 2 oxygen => 2 L-citrulline + 2 nitric oxide + NADP+ + 2 H2O + H+ (RXN-13565)
   enzyme: GTPase, encoded by AT3G47450.1; evidence: computational
   enzyme: AT4G10620.1, encoded by AT4G10620.1; evidence: computational
   enzyme: AT3G57180.1, encoded by AT3G57180.1; evidence: computational
- 3β-hydroxy-4β-methyl-5α-cholest-7-ene-4α-carbaldehyde + NAD(P)H + oxygen => 3β-hydroxy-4β-methyl-5α-cholest-7-ene-4α-carboxylate + NAD(P)+ + H2O (EC 1.14.13.72; RXN-6269)
   enzyme: 4,4-dimethyl-9β,19-cyclopropylsterol-4α-methyl oxidase, encoded by AT4G12110.1
   enzyme: methylsterol monooxygenase, encoded by AT4G22756.1, AT2G29390.1, AT4G22755.1; evidence: computational
   enzyme: 4-α-methyl-δ7-sterol-4α-methyl oxidase, encoded by AT1G07420.1
- (24R,25R)-3α,7α,24-trihydroxy-5β-cholestanoyl CoA + NAD+ <=> 3α,7α-dihydroxy-24-oxo-5β-cholestanoyl CoA + NADH + H+ (RXN-9848)
   enzyme: AT5G42890.1, encoded by AT5G42890.1; evidence: computational
- 2,2'-azino-bis-(3-ethylbenzothiazoline-6-sulfonate) [in] => 2,2'-azino-bis-(3-ethylbenzothiazoline-6-sulfonate) radical cation [in] + e- (EC 1.10.3.2; RXN-12364)
   enzyme: laccase, encoded by LAC17 (AT5G60020.1), LAC4 (AT2G38080.1); evidence: experimental, PMID 21447792
   enzyme: oxidoreductase, encoded by AT5G03260.1, AT2G29130.1, AT5G01190.1; evidence: computational
   enzyme: AT3G11300.1, encoded by AT3G11300.1; evidence: computational
   enzyme: laccase, encoded by AT5G58910.2; evidence: computational
- 2-methylpropanenitrile + oxygen + a reduced [NADPH-hemoprotein reductase] => 2-hydroxy-2-methylpropanenitrile + an oxidized [NADPH-hemoprotein reductase] + H2O (EC 1.14.13.-; RXN-5082)
   enzyme: AT5G25180, encoded by AT5G25180.1; evidence: computational
   enzyme: AT5G57260, encoded by AT5G57260.1; evidence: computational
   enzyme: AT5G25130, encoded by AT5G25130.1; evidence: computational
   enzyme: AT5G25120, encoded by AT5G25120.1; evidence: computational
- UDP-α-D-galactose + an XLXG xylogulcan <=> an XLLG xylogulcan + UDP + H+ (RXN-12417)
   enzyme: xyloglucan galactosyltransferase, encoded by KAM1 (AT2G20370.1); located in Golgi apparatus; evidence: experimental, PMID 12837954
   enzyme: AT4G13990.1, encoded by AT4G13990.1; evidence: computational
   enzyme: AT5G62220.1, encoded by AT5G62220.1; evidence: computational
   enzyme: AT2G32740.1, encoded by AT2G32740.1; evidence: computational
   enzyme: AT1G63450.1, encoded by AT1G63450.1; evidence: computational
   enzyme: AT2G29040.1, encoded by AT2G29040.1; evidence: computational
   enzyme: AT4G22580.1, encoded by AT4G22580.1; evidence: computational
   enzyme: xyloglucan galactosyltransferase, encoded by AT2G32750.2, AT2G31990.2; evidence: computational
   enzyme: AT1G68470.1, encoded by AT1G68470.1; evidence: computational
   enzyme: AT5G41250.1, encoded by AT5G41250.1; evidence: computational
- (Z)-3-ureidoacrylate peracid + H2O => H+ + carbamate + (Z)-3-peroxyaminoacrylate (RXN0-6460)
   enzyme: peroxyureidoacrylate/ureidoacrylate amidohydrolase, encoded by AT3G16190.1; evidence: computational
- UDP-α-D-glucose + H+ + NADPH => UDP-β-L-rhamnose + NADP+ + H2O (RXN-5482)
   enzyme: UDP-L-rhamnose synthase, encoded by AT3G14790.1; evidence: computational, experimental, PMID 15134748, 17190829
   enzyme: AT3G14790.2, encoded by AT3G14790.2; evidence: computational
   enzyme: UDP-L-rhamnose synthase, encoded by MUM4 (AT1G53500.1); evidence: experimental, PMID 17190829, 11554483, 14671019
- coenzyme A + H2O <=> adenosine 3',5'-bisphosphate + 4'-phosphopantetheine + 2 H+ (EC 3.6.1.M6; RXN-10811)
   enzyme: CoA pyrophosphatase, encoded by AT5G45940.1; evidence: experimental, PMID 19340986
   enzyme: AT2G33980.3, encoded by AT2G33980.3; evidence: computational
   enzyme: AT1G28960.1, encoded by AT1G28960.1; evidence: computational
- H+ + coniferyl alcohol + NADPH + oxygen => 5-hydroxy-coniferyl-alcohol + H2O + NADP+ (EC 1.14.14; RXN-1144)
   enzyme: coniferyl alcohol 5-hydroxylase, encoded by FAH1 (AT4G36220.1); evidence: computational
- (S)-pyrethrolone + (1R,3R)-chrysanthemoyl CoA <=> pyrethrin I + coenzyme A (RXN-12678)
   enzyme: pyrethrin I synthase, encoded by AT5G45950.1, AT5G03590.3, AT5G03600.2, AT1G71120.1; evidence: computational
- (-)-(4S)-α-terpineol <=> 1,8-cineole (RXN-5102)
   enzyme: 1,8-cineole synthase, encoded by TPS-Cin (AT3G25820.1); evidence: experimental, PMID 15299125
- 2-cis,4-trans-xanthoxin <=> (+)-cis-abscisic aldehyde (RXN-699)
   enzyme: aba2, gene not recorded; evidence: computational
- (Z)-2-methylpropanal-oxime <=> 2-methylpropanenitrile + H2O (EC 1.14.13.-; RXN-5081)
   enzyme: AT5G25120, encoded by AT5G25120.1; evidence: computational
   enzyme: AT5G57260, encoded by AT5G57260.1; evidence: computational
   enzyme: AT5G25180, encoded by AT5G25180.1; evidence: computational
   enzyme: AT5G25130, encoded by AT5G25130.1; evidence: computational
